Lipoprotein biosynthesis (N-acyl transfer) in Shewanella oneidensis (strain ATCC 700550 / JCM 31522 / CIP 106686 / LMG 19005 / NCIMB 14063 / MR-1)

Class: Protein modification

Member: Apolipoprotein N-acyltransferase, gene lnt (SO_1177), UniProt Q8EHP1, EC 2.3.1.269
  N-terminal S-1,2-diacyl-sn-glyceryl-L-cysteinyl-[lipoprotein] + a glycerophospholipid = N-acyl-S-1,2-diacyl-sn-glyceryl-L-cysteinyl-[lipoprotein] + a 2-acyl-sn-glycero-3-phospholipid + H(+) [RHEA:48228]
  Location: Cell inner membrane; Multi-pass membrane protein
  Function: Catalyzes the phospholipid dependent N-acylation of the N-terminal cysteine of apolipoprotein, the last step in lipoprotein maturation.
  Evidence for the pathway: by sequence model
